Relations of Homo sapiens GPS2 in Comparative Toxicogenomics Database, through Pathway Commons
Pathway Commons computed the links between genes from records about chemicals. Many just mean that two genes share a chemical or a treatment in the cited papers.

GPS2 has its state changed by ADIPOQ [PMID 19081562, 19858209]; AKR1C3 [PMID 19010312, 19858209, 20036328]; BMP15 [PMID 19858209, 22366471]; BMP2 [PMID 19858209, 23313114]; CGA [PMID 19501113, 19858209, 20378682, 22451503]; CGB3 [PMID 8263139, 18191855, 19368227, 19858209, 20130263, 22429990 and 2 more]; CGB5 [PMID 8263139, 18191855, 19368227, 19858209, 20130263, 22429990 and 2 more]; CGB8 [PMID 8263139, 18191855, 19368227, 19858209, 20130263, 22429990 and 2 more]; COMT [PMID 15288375, 19858209]; CYP19A1 [PMID 9435150, 16024248, 16030167, 16054388, 16569475, 19858209 and 4 more]; CYP1A1 [PMID 19858209, 31374317]; CYP2C19 [PMID 9714305, 19858209]; ESR1 [PMID 16061840, 19858209]; ESRRA [PMID 19858209, 20351196]; FGF8 [PMID 19858209]; FGF9 [PMID 19858209, 22798350]; FSHB [PMID 8263139, 17028438, 18535249, 19081562, 19501113, 19858209 and 12 more]; GDF9 [PMID 19858209, 22366471]; HSD17B1 [PMID 16054388, 18855374, 19858209]; HSD17B12 [PMID 16166196, 17280614, 17641292, 19858209]; HSD17B2 [PMID 16054388, 19858209]; HSD17B4 [PMID 16054388, 19858209]; HSD17B7 [PMID 16054388, 19858209]; IGF1 [PMID 17656051, 19081562, 19858209, 21239528, 21315524, 22798350 and 2 more]; IGF2 [PMID 19858209, 24055520].
GPS2 has its state changed by LHB [PMID 8263139, 19394185, 19858209, 23433069]; NAMPT [PMID 19858209, 23315983]; PRL [PMID 2943108, 12650681, 19858209]; SULT1E1 [PMID 19858209]; TGFB1 [PMID 18635743, 19858209]; TNF [PMID 16030167, 19858209].
GPS2 is affected by (+)-catechin [PMID 24763279]; 14-Deoxy-11,12-didehydroandrographolide [PMID 22101062]; 17beta-estradiol [PMID 19858209]; Lactic Acid [PMID 30851411]; N(alpha)-methyl-L-tryptophan [PMID 31054353]; afimoxifene [PMID 19858209]; aristolochic acid A [PMID 33212167]; benzo[a]pyrene [PMID 27901495]; crocidolite asbestos [PMID 17331233]; cyclosporin A [PMID 25562108]; ethanol [PMID 29432896]; hydralazine [PMID 17183730]; malathion [PMID 32069766]; ozone [PMID 35430440]; sodium arsenite [PMID 34032870]; tamoxifen [PMID 19858209]; thapsigargin [PMID 22378314]; trichostatin A [PMID 28542535]; valproic acid [PMID 17183730, 29154799].
GPS2 is in a complex with TFF1.